BioModels MODEL2210070001: Maier2022 - Stochastic Dynamics of Type I Interferon Responses

Maier2022 - Stochastic Dynamics of Type I Interferon Responses
Our study aims to determine whether and how biochemical noise affects the information transduced in the JAK-STAT signaling pathway and investigate the transition between basal and activated state. To this end, we studied the stochastic responses of MxA and IFIT1 expression in Huh7.5 cells stimulated with IFN-$\alpha$. Using fluorescent reporters under the control of the authentic promoter/enhancer region of IFIT1 and MxA we collected data displaying the differences between expressing and non-expressing cells for the marker genes in a time-course experiment. We hypothesize that the JAK-STAT signaling pathway efficiently transmits information under stochastic environments. To test our working hypothesis, we developed a detailed mathematical model using the obtained time-resolved flow cytometry data to describe the elements in the JAK-STAT signaling pathway at single-cell resolution. This model allowed us to systematically test the influence of intrinsic and extrinsic noise in the IFN response.
The developed model consists of 42 species and 62 reactions (reactions m1 to m62). To name the variables in the model we used the following conventions: 1) variables referring to mRNA are denoted by $m$ prefix. 2) Variables in phosphorylated use $p$ as prefix. 3) Gene promoters are represented by the gene's name in lowercase. 4) R1, R2, IR, AR and RC, represent the IFN receptor subunits, inactive, active and complex forms, respectively. 5) The compartment is superscripted to the species if the species exist in multiple compartments. A graphical representation of the interaction between variables in the model is given in Maier et. al 2022 (Fig. 1) and all reactions are listed in the Supplementary Information, Section S2.1.
Note that we publish the SBML model without the observables (e.g. exp_IRF9_n) as the change in the number of particles is defined in relation to the starting value in the COPASI model which is not supported in SBML format. In order to reproduce the parameter estimation without any extra worj, we recommend the direct download of the provided copasi model linked in the article.
This model is described in the article:
Stochastic Dynamics of Type I Interferon Responses Benjamin D. Maier(*), Luis U. Aguilera(*), Sven Sahle, Pascal Mutz, Priyata Kalra, Christopher Dächert, Ralf Bartenschlager, Marco Binder, Ursula Kummer PLOS Computational Biology, 2022 (*) Equally contributing authors
Abstract:
Interferon (IFN) activates the transcription of several hundred of IFN stimulated genes (ISGs) that constitute a highly effective antiviral defense program. Cell-to-cell variability in the induction of ISGs is well documented, but its source and effects are not completely understood. The molecular mechanisms behind this heterogeneity have been related to randomness in molecular events taking place during the JAK-STAT signaling pathway. Here, we study the sources of variability in the induction of the IFN-alpha response by using MxA and IFIT1 activation as read-out. To this end, we integrate time-resolved flow cytometry data and stochastic modeling of the JAK-STAT signaling pathway. The complexity of the IFN response was matched by fitting probability distributions to time-course flow cytometry snapshots. Both, experimental data and simulations confirmed that the MxA and IFIT1 induction circuits generate graded responses rather than all-or-none responses. Subsequently, we quantify the size of the intrinsic variability at different steps in the pathway. We found that stochastic effects are transiently strong during the ligand-receptor activation steps and the formation of the ISGF3 complex, but negligible for the final induction of the studied ISGs. We conclude that the JAK-STAT signaling pathway is a robust biological circuit that efficiently transmits information under stochastic environments.

Compartments: Cytoplasm (size 0.865); Nucleus (size 0.135)

Species
- IFN: in Cytoplasm; initial 11560.7
- R2: in Cytoplasm; initial 1156.07
- RC: in Cytoplasm; initial 0
- AR: in Cytoplasm; initial 0
- R1: in Cytoplasm; initial 1156.07
- STAT1_c: in Cytoplasm; initial 983430
- pSTAT1: in Cytoplasm; initial 0
- STAT2_c: in Cytoplasm; initial 10780.3
- pSTAT2: in Cytoplasm; initial 0
- dimerSTAT: in Cytoplasm; initial 0
- IRF9_c: in Cytoplasm; initial 11.5607
- STAT2-IRF9_c: symbol STAT2_IRF9_c; in Cytoplasm; initial 231.214
- ISGF3_c: in Cytoplasm; initial 0
- ISGF3_n: in Nucleus; initial 0
- STAT2-IRF9_n: symbol STAT2_IRF9_n; in Nucleus; initial 2407.41
- I_irf9: in Nucleus; initial 7.40741
- irf9: in Nucleus; initial 0
- I_mxa: in Nucleus; initial 7.40741
- mxa: in Nucleus; initial 0
- I_ifit1: in Nucleus; initial 7.40741
- ifit1: in Nucleus; initial 0
- I_socs: in Nucleus; initial 7.40741
- socs: in Nucleus; initial 0
- irf9*: symbol irf9_0; in Nucleus; initial 0
- socs*: symbol socs_0; in Nucleus; initial 0
- mxa*: symbol mxa_0; in Nucleus; initial 0
- ifit1*: symbol ifit1_0; in Nucleus; initial 0
- mIRF9_n: in Nucleus; initial 0
- mSOCS_n: in Nucleus; initial 0
- mMXA_n: in Nucleus; initial 0
- mIFIT1_n: in Nucleus; initial 0
- mIRF9_c: in Cytoplasm; initial 16.185
- mSOCS_c: in Cytoplasm; initial 0
- mMXA_c: in Cytoplasm; initial 0
- mIFIT1_c: in Cytoplasm; initial 0
- SOCS: in Cytoplasm; initial 0
- MXA: in Cytoplasm; initial 1828.53
- IFIT1: in Cytoplasm; initial 815.064
- IRF9_n: in Nucleus; initial 444.444
- STAT1_n: in Nucleus; initial 0
- STAT2_n: in Nucleus; initial 1111.11
- IR: in Cytoplasm; initial 0
- MXA_0: in Cytoplasm; initial 9323.7
- IFIT1_0: in Cytoplasm; initial 24142.2

Reactions
1. R_1 Receptor Complex: IFN + R2 => RC
   rate = Cytoplasm * k_1 * IFN * R2
2. R_2 Receptor Activation: RC + R1 => AR
   rate = Cytoplasm * k_2 * RC * R1
3. R_3 stat1-phos: AR + STAT1_c => AR + pSTAT1
   rate = Cytoplasm * k_3 * AR * STAT1_c
4. R_4 stat2-phos: AR + STAT2_c => AR + pSTAT2
   rate = Cytoplasm * k_4 * AR * STAT2_c
5. R_5 stat1-dephos: pSTAT1 => STAT1_c
   rate = Cytoplasm * k_5 * pSTAT1
6. R_6 stat2_dephos: pSTAT2 => STAT2_c
   rate = Cytoplasm * k_6 * pSTAT2
7. R_7 stat dimerization: pSTAT1 + pSTAT2 => dimerSTAT
   rate = Cytoplasm * k_7 * pSTAT1 * pSTAT2
8. R_8 ISGF3 formation: dimerSTAT + IRF9_c => ISGF3_c
   rate = Cytoplasm * k_8 * dimerSTAT * IRF9_c
9. R_9 ISGF3 translocation: ISGF3_c => ISGF3_n
   rate = k_9 * ISGF3_c
10. R__10 STAT2-IRF9 dimerization: STAT2_c + IRF9_c => STAT2-IRF9_c
   rate = Cytoplasm * k__10 * STAT2_c * IRF9_c
11. R__11 STAT2-IRF9 translocalization: STAT2-IRF9_c => STAT2-IRF9_n
   rate = k__11_1 * STAT2_IRF9_c
12. R__11.2 STAT2-IRF9 translocalization: STAT2-IRF9_n => STAT2-IRF9_c
   rate = k__43 * STAT2_IRF9_n
13. R__12 irf9 activation: ISGF3_n + I_irf9 => irf9
   rate = Nucleus * k__12 * ISGF3_n * I_irf9
14. R__12.2: STAT2-IRF9_n + I_irf9 => irf9*
   rate = Nucleus * k__12 * STAT2_IRF9_n * I_irf9
15. R__13 irf9 deactivation: irf9 => ISGF3_n + I_irf9
   rate = Nucleus * k__13_1 * irf9
16. R__13.2: irf9* => STAT2-IRF9_n + I_irf9
   rate = Nucleus * k__13_2 * irf9_0
17. R__14.2: STAT2-IRF9_n + I_socs => socs*
   rate = Nucleus * k__14 * STAT2_IRF9_n * I_socs
18. R__14 socs activation: ISGF3_n + I_socs => socs
   rate = Nucleus * k__14 * ISGF3_n * I_socs
19. R__15 socs deactivation: socs => ISGF3_n + I_socs
   rate = Nucleus * k__15_1 * socs
20. R__15.2: socs* => STAT2-IRF9_n + I_socs
   rate = Nucleus * k__15_2 * socs_0
21. R__16.2: STAT2-IRF9_n + I_mxa => STAT2-IRF9_n + mxa*
   rate = Nucleus * k__16 * STAT2_IRF9_n * I_mxa
22. R__16 mxa activation: ISGF3_n + I_mxa => ISGF3_n + mxa
   rate = Nucleus * k__16 * ISGF3_n * I_mxa
23. R__17 mxa deactivation: mxa => I_mxa
   rate = Nucleus * k__17_1 * mxa
24. R__17.2: mxa* => I_mxa
   rate = Nucleus * k__17_2 * mxa_0
25. R__18 ifit1 activation: ISGF3_n + I_ifit1 => ISGF3_n + ifit1
   rate = Nucleus * k__18 * ISGF3_n * I_ifit1
26. R__18.2: STAT2-IRF9_n + I_ifit1 => STAT2-IRF9_n + ifit1*
   rate = Nucleus * k__18 * STAT2_IRF9_n * I_ifit1
27. R__19 ifit1 deactivation: ifit1 => I_ifit1
   rate = Nucleus * k__19_1 * ifit1
28. R__19.2: ifit1* => I_ifit1
   rate = Nucleus * k__19_2 * ifit1_0
29. R__20 irf9 transcription: irf9 => irf9 + mIRF9_n
   rate = Nucleus * k__20 * irf9
30. R__20.2: irf9* => irf9* + mIRF9_n
   rate = Nucleus * k__20 * irf9_0
31. R__21 socs transcription: socs => socs + mSOCS_n
   rate = Nucleus * k__21 * socs
32. R__21.2: socs* => socs* + mSOCS_n
   rate = Nucleus * k__21 * socs_0
33. R__22 mxa transcription: mxa => mxa + mMXA_n
   rate = Nucleus * k__22 * mxa
34. R__22.2: mxa* => mxa* + mMXA_n
   rate = Nucleus * k__22 * mxa_0
35. R__23 ifit1 transcription: ifit1 => ifit1 + mIFIT1_n
   rate = Nucleus * k__23 * ifit1
36. R__23.2: ifit1* => ifit1* + mIFIT1_n
   rate = Nucleus * k__23 * ifit1_0
37. R__24 mIRF9 translocalization: mIRF9_n => mIRF9_c
   rate = k__24 * mIRF9_n
38. R__25 mSOCS translocalization: mSOCS_n => mSOCS_c
   rate = k__25 * mSOCS_n
39. R__26 mMXA translocalization: mMXA_n => mMXA_c
   rate = k__26 * mMXA_n
40. R__27 mIFIT1 translocalization: mIFIT1_n => mIFIT1_c
   rate = k__27 * mIFIT1_n
41. R__28 mIRF9 out: mIRF9_c => (nothing)
   rate = Cytoplasm * k__28__fixed * mIRF9_c
42. R__29 mSOCS out: mSOCS_c => (nothing)
   rate = Cytoplasm * k__29__fixed * mSOCS_c
43. R__30 mMXA out: mMXA_c => (nothing)
   rate = Cytoplasm * k__30_fixed * mMXA_c
44. R__31 mIFIT1 out: mIFIT1_c => (nothing)
   rate = Cytoplasm * k__31_fixed * mIFIT1_c
45. R__32 mIRF9 translation: mIRF9_c => mIRF9_c + IRF9_c
   rate = Cytoplasm * k__32 * mIRF9_c
46. R__33 mSOCS translation: mSOCS_c => mSOCS_c + SOCS
   rate = Cytoplasm * k__33 * mSOCS_c
47. R__34 mMXA translation: mMXA_c => mMXA_c + MXA
   rate = Cytoplasm * k__34 * mMXA_c
48. R__35 mIFIT1 translation: mIFIT1_c => mIFIT1_c + IFIT1
   rate = Cytoplasm * k__35 * mIFIT1_c
49. R__36 IRF9_c out: IRF9_c => (nothing)
   rate = Cytoplasm * k__36 * IRF9_c
50. R__36.2 IRF9_n out: IRF9_n => (nothing)
   rate = Nucleus * k__36 * IRF9_n
51. R__37 SOCS out: SOCS => (nothing)
   rate = Cytoplasm * k__37__fixed * SOCS
52. R__38 MXA out: MXA => (nothing)
   rate = Cytoplasm * k__38_fixed * MXA
53. R__39 IFIT1 out: IFIT1 => (nothing)
   rate = Cytoplasm * k__39_fixed * IFIT1
54. R__40 ISGF3 release: ISGF3_n => IRF9_n + STAT1_n + STAT2_n
   rate = Nucleus * k__40__fixed * ISGF3_n
55. R__41 IRF9 translocalization: IRF9_n => IRF9_c
   rate = k__41 * IRF9_n
56. R__42 STAT1 translocalization: STAT1_n => STAT1_c
   rate = k__42 * STAT1_n
57. R__43 STAT2 translocalization: STAT2_n => STAT2_c
   rate = k__43 * STAT2_n
58. R__44 receptor inactivation: AR + SOCS => IR + SOCS
   rate = Cytoplasm * k__44 * AR * SOCS
59. R__45 receptor release: IR => R1 + R2
   rate = Cytoplasm * k__45 * IR
60. R__46 IFN out: IFN => (nothing)
   rate = Cytoplasm * k__46__fixed * IFN
61. R__47 STAT2-IRF9 release: STAT2-IRF9_n => STAT2_n + IRF9_n
   rate = Nucleus * k__47 * STAT2_IRF9_n
62. R__47.2 STAT2-IRF9 release: STAT2-IRF9_c => STAT2_c + IRF9_c
   rate = Cytoplasm * k__47 * STAT2_IRF9_c

Rules and equations
- IRF9_ges = IRF9_c * Cytoplasm + IRF9_n * Nucleus + ISGF3_c * Cytoplasm + ISGF3_n * Nucleus + STAT2_IRF9_c * Cytoplasm + STAT2_IRF9_n * Nucleus
- ISGF3_ges = ISGF3_c * Cytoplasm + ISGF3_n * Nucleus
- mSOCS_ges = mSOCS_c * Cytoplasm + mSOCS_n * Nucleus
- exp_MXA = MXA * Cytoplasm * sf4
- exp_IFIT1 = (IFIT1 * Cytoplasm + 65) * sf5
- mIRF9_ges = mIRF9_c * Cytoplasm + mIRF9_n * Nucleus

Parameters
sf1 = 0.00113574; sf2 = 5.43e-05; sf3 = 0.00107; sf4 = 5.099; sf5 = 29.62; k_1 = 7.5e-06; k_2 = 1.32091; k_3 = 1.75e-05; k_4 = 1.34375e-05; k_5 = 1; k_6 = 2.25589; k_7 = 0.000988
k_8 = 0.000758808; k_9 = 0.869596; k__10 = 0.000262909; k__11_1 (k__11.1) = 0.219977; k__11_2 (k__11.2) = 0.25; k__12 = 0.00125; k__13_1 (k__13.1) = 0.00225; k__13_2 (k__13.2) = 2; k__14 = 0.000996924; k__15_1 (k__15.1) = 1.48634; k__15_2 (k__15.2) = 107.5; k__16 = 0.00061
k__17_1 (k__17.1) = 1.95; k__17_2 (k__17.2) = 22.8; k__18 = 0.0007; k__19_1 (k__19.1) = 0.871; k__19_2 (k__19.2) = 10.6; k__20 = 0.328289; k__21 = 0.147106; k__22 = 0.0134; k__23 = 0.014; k__24 = 0.875665; k__25 = 4.88824; k__26 = 1.38
k__27 = 0.104; k__28__fixed (k__28 (fixed)) = 0.0139; k__29__fixed (k__29 (fixed)) = 0.0436; k__30_fixed (k__30(fixed)) = 0.00238; k__31_fixed (k__31(fixed)) = 0.00737; k__32 = 0.864133; k__33 = 0.626289; k__34 = 1.516; k__35 = 4.02; k__36 = 0.17286; k__37__fixed (k__37 (fixed)) = 0.025; k__38_fixed (k__38(fixed)) = 0.000351
k__39_fixed (k__39(fixed)) = 0.00195; k__40__fixed (k__40 (fixed)) = 0.0185; k__41 = 0.01178; k__42 = 0.00508801; k__43 = 0.01425; k__44 = 0.000504906; k__45 = 0.00293624; k__46__fixed (k__46 (fixed)) = 0.0012; k__47 = 0.04769

Initial assignments
- MXA = MXA_0 * Cytoplasm / (sf4 * Cytoplasm)
- IFIT1 = IFIT1_0 * Cytoplasm / (sf5 * Cytoplasm)